Ortholog: BarH-like
KEGG ortholog K09360
Symbol: BARHL

[Functional classification]
- KEGG Orthology (KO) > Brite Hierarchies > Protein families: genetic information processing > Transcription factors
- Transcription factors > Eukaryotic type > Helix-turn-helix > Homeo domain ANTP: NKL

[Genes in model organisms]
- Homo sapiens (human): BARHL2, BARHL1
- Mus musculus (house mouse): Barhl2, Barhl1
- Drosophila melanogaster (fruit fly): B-H1
- Caenorhabditis elegans (nematode): ceh-30
- Rattus norvegicus (rat): Barhl1, Barhl2
- Danio rerio (zebrafish): barhl2, barhl1a, barhl1b

[References]
- Ding Q et al. BARHL2 transcription factor regulates the ipsilateral/contralateral subtype divergence in postmitotic dI1 neurons of the developing spinal cord. Proc Natl Acad Sci U S A 109:1566-71 (2012) doi:10.1073/pnas.1112392109
